Pathway figure: Inhibition of triple-negative breast cancer growth via delphinidin-mediated suppression of the JAK2/STAT3/PD-L1 pathway
Paper: Inhibition of triple-negative breast cancer growth via delphinidin-mediated suppression of the JAK2/STAT3/PD-L1 pathway. Xiaoping Yu, et al. Food Nutr Res. 2024;68(NA). PMC11708511, F7
Candidate Homo sapiens genes, from OCR of the figure and alias matching: JAK2, STAT3, CD69

Caption: Delphinidins’ (Dp) modulation of the Janus Kinase 2 (JAK2)/Signal Transducer and Activator of Transcription 3 (STAT3) pathway inhibits programmed cell death-ligand 1 (PD-L1) expression and reinstates T-cell activity in triple-negative breast cancer
